Bioinformatic and Biochemical Characterizations of C–S Bond Formation and Cleavage Enzymes in the Fungus Neurospora crassa Ergothioneine Biosynthetic Pathway
Bioinformatic and Biochemical Characterizations of C–S Bond Formation and Cleavage Enzymes in the Fungus Neurospora crassa Ergothioneine Biosynthetic Pathway. Wen Hu, et al. Org Lett. 2014 Oct 17;16(20):5382-5385. PMC4201327, S1

. (A) Mycobacterial and Fungal Ergothiotheine Biosynthetic Pathways. (B) Proposed Ovothiol Biosynthetic Pathway and Novel OvoA Chemistries.
